One subsystem of Haecon_GEMv05, a genome-scale metabolic model of Haemonchus contortus: 52 reactions and 19 genes.

1. MAR02472, EC 1.14.19.-
   H+ + linolenoyl-CoA + NADPH + O2 → (6Z,9Z,12Z,15Z)-octadecatetraenoyl-CoA + 2 H2O + NADP+  (cytosol)
   Genes: V3C99_008394 or V3C99_010365

2. MAR02475, EC 2.3.1.199
   (6Z,9Z,12Z,15Z)-octadecatetraenoyl-CoA + H+ + malonyl-CoA → 3-keto-eicosa-8,11,14,17-all-cis-tetraenoyl-CoA + CO2 + CoA  (cytosol)
   Genes: V3C99_002801 or V3C99_007688 or V3C99_008382 or V3C99_008516 or V3C99_009904
   Evidence: PMID 10970790

3. MAR02478, EC 1.1.1.330
   3-keto-eicosa-8,11,14,17-all-cis-tetraenoyl-CoA + H+ + NADPH → 3(S)-hydroxy-all-cis-8,11,14,17-eicosatetraenoyl-CoA + NADP+  (cytosol)
   Genes: V3C99_001435
   Evidence: PMID 10970790

4. MAR02480, EC 4.2.1.134
   3(S)-hydroxy-all-cis-8,11,14,17-eicosatetraenoyl-CoA → eicosa-(2E,8Z,11Z,14Z,17Z)-pentaenoyl-CoA + H2O  (cytosol)
   Genes: V3C99_000500 or V3C99_017723
   Evidence: PMID 10970790

5. MAR02482, EC 1.3.1.93
   eicosa-(2E,8Z,11Z,14Z,17Z)-pentaenoyl-CoA + H+ + NADPH → (8Z,11Z,14Z,17Z)-eicosatetraenoyl-CoA + NADP+  (cytosol)
   Genes: V3C99_012046
   Evidence: PMID 10970790

6. MAR02484, EC 1.14.19.-
   (8Z,11Z,14Z,17Z)-eicosatetraenoyl-CoA + H+ + NADPH + O2 → (5Z,8Z,11Z,14Z,17Z)-eicosapentaenoyl-CoA + 2 H2O + NADP+  (cytosol)
   Genes: V3C99_008394 or V3C99_010365

7. MAR02486, EC 2.3.1.199
   (5Z,8Z,11Z,14Z,17Z)-eicosapentaenoyl-CoA + H+ + malonyl-CoA → 3-oxo-docosa-7,10,13,16,19-all-cis-pentaenoyl-CoA + CO2 + CoA  (cytosol)
   Genes: V3C99_002801 or V3C99_007688 or V3C99_008382 or V3C99_008516 or V3C99_009904
   Evidence: PMID 10970790

8. MAR02489, EC 1.1.1.330
   3-oxo-docosa-7,10,13,16,19-all-cis-pentaenoyl-CoA + H+ + NADPH → 3(S)-hydroxy-docosa-7,10,13,16,19-all-cis-pentaenoyl-CoA + NADP+  (cytosol)
   Genes: V3C99_001435
   Evidence: PMID 10970790

9. MAR02491, EC 4.2.1.134
   3(S)-hydroxy-docosa-7,10,13,16,19-all-cis-pentaenoyl-CoA → 2-trans-7,10,13,16,19-all-cis-docosahexaenoyl-CoA + H2O  (cytosol)
   Genes: V3C99_000500 or V3C99_017723
   Evidence: PMID 10970790

10. MAR02493, EC 1.3.1.93
   2-trans-7,10,13,16,19-all-cis-docosahexaenoyl-CoA + H+ + NADPH → (7Z,10Z,13Z,16Z,19Z)-docosapentaenoyl-CoA + NADP+  (cytosol)
   Genes: V3C99_012046
   Evidence: PMID 10970790

11. MAR02495
   (7Z,10Z,13Z,16Z,19Z)-docosapentaenoyl-CoA + H+ + NADPH + O2 → (4Z,7Z,10Z,13Z,16Z,19Z)-docosahexaenoyl-CoA + 2 H2O + NADP+  (cytosol)

12. MAR02497, EC 2.3.1.199
   (7Z,10Z,13Z,16Z,19Z)-docosapentaenoyl-CoA + H+ + malonyl-CoA → CO2 + CoA + 3-oxo-all-cis-6,9,12,15,18-tetracosapentaenoyl-CoA  (cytosol)
   Genes: V3C99_002801 or V3C99_007688 or V3C99_008382 or V3C99_008516 or V3C99_009904
   Evidence: PMID 10970790

13. MAR02499, EC 1.1.1.330
   H+ + NADPH + 3-oxo-all-cis-6,9,12,15,18-tetracosapentaenoyl-CoA → 3(S)-hydroxy-tetracosa-9,12,15,18,21-all-cis-pentaenoyl-CoA + NADP+  (cytosol)
   Genes: V3C99_001435
   Evidence: PMID 10970790

14. MAR02501, EC 4.2.1.134
   3(S)-hydroxy-tetracosa-9,12,15,18,21-all-cis-pentaenoyl-CoA → 2-trans-9,12,15,18,21-all-cis-tetracosahexaenoyl-CoA + H2O  (cytosol)
   Genes: V3C99_000500 or V3C99_017723
   Evidence: PMID 10970790

15. MAR02503, EC 1.3.1.93
   2-trans-9,12,15,18,21-all-cis-tetracosahexaenoyl-CoA + H+ + NADPH → (9Z,12Z,15Z,18Z,21Z)-tetracosapentaenoyl-CoA + NADP+  (cytosol)
   Genes: V3C99_012046
   Evidence: PMID 10970790

16. MAR02505, EC 1.14.19.3
   (9Z,12Z,15Z,18Z,21Z)-tetracosapentaenoyl-CoA + H+ + NADH + O2 → (6Z,9Z,12Z,15Z,18Z,21Z)-tetracosahexaenoyl-CoA + 2 H2O + NAD+  (cytosol)
   Genes: V3C99_008394 or V3C99_010365

17. MAR02515, EC 2.3.1.199
   (8Z,11Z,14Z,17Z)-eicosatetraenoyl-CoA + H+ + malonyl-CoA → 3-oxo-docosa-10,13,16,19-all-cis-tetraenoyl-CoA + CO2 + CoA  (cytosol)
   Genes: V3C99_002801 or V3C99_007688 or V3C99_008382 or V3C99_008516 or V3C99_009904
   Evidence: PMID 10970790

18. MAR02516, EC 1.1.1.330
   3-oxo-docosa-10,13,16,19-all-cis-tetraenoyl-CoA + H+ + NADPH → 3(S)-hydroxy-docosa-10,13,16,19-all-cis-tetraenoyl-CoA + NADP+  (cytosol)
   Genes: V3C99_001435
   Evidence: PMID 10970790

19. MAR02518, EC 4.2.1.134
   3(S)-hydroxy-docosa-10,13,16,19-all-cis-tetraenoyl-CoA → H2O + trans,cis,cis,cis,cis-2,10,13,16,19-docosapentaenoyl-CoA  (cytosol)
   Genes: V3C99_000500 or V3C99_017723
   Evidence: PMID 10970790

20. MAR02520, EC 1.3.1.93
   H+ + NADPH + trans,cis,cis,cis,cis-2,10,13,16,19-docosapentaenoyl-CoA → 10,13,16,19-docosatetraenoyl-CoA + NADP+  (cytosol)
   Genes: V3C99_012046
   Evidence: PMID 10970790

21. MAR02522, EC 2.3.1.199
   10,13,16,19-docosatetraenoyl-CoA + H+ + malonyl-CoA → 3-oxo-tetracosa-12,15,18,21-all-cis-tetraenoyl-CoA + CO2 + CoA  (cytosol)
   Genes: V3C99_002801 or V3C99_007688 or V3C99_008382 or V3C99_008516 or V3C99_009904
   Evidence: PMID 10970790

22. MAR02524, EC 1.1.1.330
   3-oxo-tetracosa-12,15,18,21-all-cis-tetraenoyl-CoA + H+ + NADPH → 3(S)-hydroxy-tetracosa-12,15,18,21-all-cis-tetraenoyl-CoA + NADP+  (cytosol)
   Genes: V3C99_001435
   Evidence: PMID 10970790

23. MAR02526, EC 4.2.1.134
   3(S)-hydroxy-tetracosa-12,15,18,21-all-cis-tetraenoyl-CoA → H2O + trans,cis,cis,cis,cis-2,12,15,18,21-tetracosapentaenoyl-CoA  (cytosol)
   Genes: V3C99_000500 or V3C99_017723
   Evidence: PMID 10970790

24. MAR02528, EC 1.3.1.93
   H+ + NADPH + trans,cis,cis,cis,cis-2,12,15,18,21-tetracosapentaenoyl-CoA → 12,15,18,21-tetracosatetraenoyl-CoA + NADP+  (cytosol)
   Genes: V3C99_012046
   Evidence: PMID 10970790

25. MAR02510, EC 1.3.3.6
   (6Z,9Z,12Z,15Z,18Z,21Z)-tetracosahexaenoyl-CoA + FAD → delta2-THA-CoA + FADH2  (peroxisome)
   Genes: V3C99_004769
   Evidence: PMID 11734209

26. MAR02511, EC 4.2.1.17
   delta2-THA-CoA + H2O → 3-hydroxy-THA-CoA  (peroxisome)
   Genes: V3C99_005832 and V3C99_013502
   Evidence: PMID 11734209

27. (4Z,7Z,10Z,13Z,16Z,19Z)-docosahexaenoyl-CoA:acetyl-CoA C-acyltransferase, EC 2.3.1.16
   3-keto-THA-CoA + CoA → (4Z,7Z,10Z,13Z,16Z,19Z)-docosahexaenoyl-CoA + acetyl-CoA  (peroxisome)
   Genes: V3C99_015297
   Evidence: PMID 11734209

28. MAR02530, EC 2.3.1.199
   H+ + linolenoyl-CoA + malonyl-CoA → 3-oxoeicosa-cis,cis,cis-11,14,17-trienoyl-CoA + CO2 + CoA  (cytosol)
   Genes: V3C99_002801 or V3C99_007688 or V3C99_008382 or V3C99_008516 or V3C99_009904
   Evidence: PMID 10970790

29. MAR02533, EC 1.1.1.330
   3-oxoeicosa-cis,cis,cis-11,14,17-trienoyl-CoA + H+ + NADPH → (3S)-hydroxy-eicosa-cis,cis,cis-11,14,17-trienoyl-CoA + NADP+  (cytosol)
   Genes: V3C99_001435
   Evidence: PMID 10970790

30. MAR02535, EC 4.2.1.134
   (3S)-hydroxy-eicosa-cis,cis,cis-11,14,17-trienoyl-CoA → H2O + trans,cis,cis,cis-2,11,14,17-eicosatetraenoyl-CoA  (cytosol)
   Genes: V3C99_000500 or V3C99_017723
   Evidence: PMID 10970790

31. MAR02537, EC 1.3.1.93
   H+ + NADPH + trans,cis,cis,cis-2,11,14,17-eicosatetraenoyl-CoA → (11Z,14Z,17Z)-eicosatrienoyl-CoA + NADP+  (cytosol)
   Genes: V3C99_012046
   Evidence: PMID 10970790

32. MAR02540, EC 2.3.1.199
   (11Z,14Z,17Z)-eicosatrienoyl-CoA + H+ + malonyl-CoA → 3-oxo-docosa-13,16,19-all-cis-trienoyl-CoA + CO2 + CoA  (cytosol)
   Genes: V3C99_002801 or V3C99_007688 or V3C99_008382 or V3C99_008516 or V3C99_009904
   Evidence: PMID 10970790

33. MAR02541, EC 1.1.1.330
   3-oxo-docosa-13,16,19-all-cis-trienoyl-CoA + H+ + NADPH → 3(S)-hydroxy-docosa-13,16,19-all-cis-trienoyl-CoA + NADP+  (cytosol)
   Genes: V3C99_001435
   Evidence: PMID 10970790

34. MAR02542, EC 4.2.1.134
   3(S)-hydroxy-docosa-13,16,19-all-cis-trienoyl-CoA → H2O + trans,cis,cis,cis-2,13,16,19-docosatetraenoyl-CoA  (cytosol)
   Genes: V3C99_000500 or V3C99_017723
   Evidence: PMID 10970790

35. MAR02543, EC 1.3.1.93
   H+ + NADPH + trans,cis,cis,cis-2,13,16,19-docosatetraenoyl-CoA → 13,16,19-docosatrienoyl-CoA + NADP+  (cytosol)
   Genes: V3C99_012046
   Evidence: PMID 10970790

36. MAR02545
   5(S)-HEPE + H2O ⇌ 5(S)-HpEPE + 2 H+  (cytosol)
   Evidence: PMID 6330066

37. MAR02549
   5(S)-HpEPE ⇌ H2O + leukotriene A5  (cytosol)
   Evidence: PMID 8847485

38. MAR02550
   H2O + leukotriene A5 → 5,12-dihydroxy-(6E)-LTB5  (cytosol)
   Evidence: PMID 8847485

39. MAR02546, EC 1.1.1.184
   5(S)-HEPE + NADP+ ⇌ 5-oxo-EPE + H+ + NADPH  (cytosol)
   Genes: V3C99_007878
   Evidence: PMID 8847485

40. MAR02548, EC 1.1.1.184
   5(S)-HEPE + NADP+ ⇌ 5-oxo-EPE + H+ + NADPH  (peroxisome)
   Genes: V3C99_007878
   Evidence: PMID 8847485

41. MAR02556, EC 2.3.2.2
   H2O + leukotriene C5 ⇌ glutamate + leukotriene D5  (cytosol)
   Genes: V3C99_005104
   Evidence: PMID 6096400, 6330066

42. MAR02559
   15(S)-HEPE + H2O ⇌ 15(S)-HpEPE + 2 H+  (cytosol)
   Evidence: PMID 11034610

43. MAR02560
   15(R)-HEPE + H2O ⇌ 15(R)-HpEPE + 2 H+  (cytosol)

44. MAR02558
   15(R)-HpEPE → 15(S)-HpEPE  (cytosol)

45. MAR02567
   15(R)-HEPE + H2O ⇌ 15(R)-HpEPE + 2 H+  (nucleus)

46. MAR02571
   15(R)-HEPE + H2O ⇌ 15(R)-HpEPE + 2 H+  (endoplasmic reticulum)

47. MAR02577
   15(R)-HEPE + H2O ⇌ 15(R)-HpEPE + 2 H+  (peroxisome)

48. MAR02581, EC 1.14.99.1
   EPA + H+ + NADPH + 2 O2 → H2O + NADP+ + PGH3  (cytosol)
   Genes: V3C99_016534

49. MAR02583, EC 5.3.99.3
   PGH3 ⇌ prostaglandin E3  (cytosol)
   Genes: V3C99_018914
   Evidence: PMID 12234478

50. MAR02582, EC 1.14.99.1
   EPA + H+ + NADPH + 2 O2 → H2O + NADP+ + PGH3  (nucleus)
   Genes: V3C99_016534

51. MAR02584, EC 5.3.99.3
   PGH3 ⇌ prostaglandin E3  (nucleus)
   Genes: V3C99_018914
   Evidence: PMID 12234478

52. MAR02587
   5,12,18R-TriHEPE ⇌ 5,6-epoxy,(18R)-HEPE + H2O  (cytosol)
   Evidence: PMID 11034610

Genes: V3C99_008394, V3C99_010365, V3C99_002801, V3C99_007688, V3C99_008382, V3C99_008516, V3C99_009904, V3C99_001435, V3C99_000500, V3C99_017723, V3C99_012046, V3C99_004769, V3C99_005832, V3C99_013502, V3C99_015297, V3C99_007878, V3C99_005104, V3C99_016534, V3C99_018914

Subsystem: Omega-3 fatty acid metabolism